Role of SOL in osteoclast formation and function
Solasodine, a Natural Steroidal Alkaloid, Attenuates RANKL‐Induced Osteoclastogenesis and Bone Resorption: A Study Based on Network Pharmacology and Experimental Validation. Yiwei Jiang, et al. J Cell Mol Med. 2026 Jun;30(12). PMC13282690, F13

Schematic diagram of the role of SOL in osteoclast formation and function. SOL attenuates NFATc1 activation and expression by modulating the MAPK, STAT, and NF‐κB pathways, ROS levels, and intracellular Ca2+ oscillations, thereby inhibiting osteoclastogenesis and bone resorption. Figure created with BioRender

Automatic matches of the figure's words to Homo sapiens gene names (unchecked): STAT3, NFATC1, ACP5, CTSK
